MPST: pathway-derived functional interactions
Reactome functional interaction network. Organism: Homo sapiens.

- MPST acts on and is acted on by [catalysis, same complex, shared input] TXN2.